18S-rRNA-N1-methylpseudouridine-1191 (cpd21842) in ModelSEED biochemistry

formula C10H12N2O12P2R2, charge -2; SMILES *OP(=O)([O-])OC[C@H]1O[C@@H](c2cn(C)c(=O)[nH]c2=O)[C@H](O)[C@@H]1OP(=O)([O-])O*

Synonyms: an 18S rRNA N1-methylpseudouridine; an 18S rRNA containing N1-methylpseudouridine; an N1-methyl-pseudouridine in rRNA; an N1-methylpseudouridine in 18S rRNA; m1psi

MetaCyc 18S-rRNA-N1-methylpseudouridine, 18S-rRNA-N1-methylpseudouridine-1191, N1-methylpseudouridine-in-rRNA

Formed in:
- S-Adenosyl-L-methionine + 18S-rRNA-pseudouridine-1191 <=> S-Adenosyl-homocysteine + H+ + 18S-rRNA-N1-methylpseudouridine-1191 (rxn23586, EC 2.1.1.-, 2.1.1.260)
- S-Adenosyl-L-methionine + 16S-rRNA-pseudouridine516 <=> S-Adenosyl-homocysteine + H+ + 18S-rRNA-N1-methylpseudouridine-1191 (rxn57133)
Consumed in:
- S-Adenosyl-L-methionine + 18S-rRNA-N1-methylpseudouridine-1191 <=> H+ + 5-Methylthioadenosine + an N1-methyl-N3-aminocarboxypropyl-pseudouridine in 18S rRNA (rxn59930)
- S-Adenosyl-L-methionine + 18S-rRNA-N1-methylpseudouridine-1191 <=> H+ + 5-Methylthioadenosine + an N1-methyl-N3-aminocarboxypropyl-pseudouridine in rRNA (rxn60081)